Data on one enzyme class from the literature (BRENDA)
Reaction and mechanism in Synechocystis sp.: a 1-gamma-linolenoyl 2-acyl-sn-glycerol 3-phosphate + 2 reduced ferredoxin + O2 + 2 H+ = a 1-stearidonoyl 2-acyl-sn-glycerol 3-phosphate + 2 oxidized ferredoxin + 2 H2O ((1)) [Sakamoto 1994]; a 1-linoleoyl 2-acyl-sn-glycerol 3-phosphate + 2 reduced ferredoxin + O2 + 2 H+ = a 1-alpha-linolenoyl 2-acyl-sn-glycerol 3-phosphate + 2 oxidized ferredoxin + 2 H2O ((2)) [Sakamoto 1994]
Natural substrates and products in Synechocystis sp.: a 1-gamma-linolenoyl 2-acyl-sn-glycerol 3-phosphate + 2 reduced ferredoxin + O2 + 2 H+ -> a 1-stearidonoyl 2-acyl-sn-glycerol 3-phosphate + 2 oxidized ferredoxin + 2 H2O [Sakamoto 1994]; a 1-linoleoyl 2-acyl-sn-glycerol 3-phosphate + 2 reduced ferredoxin + O2 + 2 H+ -> a 1-alpha-linolenoyl 2-acyl-sn-glycerol 3-phosphate + 2 oxidized ferredoxin + 2 H2O [Sakamoto 1994]
Function in Synechocystis sp.: metabolism (temperature-dependent expression of the des genes responsible for the maintenance of an optimal fluidity of cell membranes, feedback regulation. The temperature-dependent transcription of the desA, and to a greater extent desB genes, depends on the level of stress-induced changes in the genomic DNA supercoiling) [Mironov 2012]
Expression in Synechocystis sp.: up-regulated (the level of the desB transcript in cells grown at 22°C is 10 times higher than that in cells grown at 34°C) [Sakamoto 1994]; up-regulated (gene desB is induced at low temperatures) [Mironov 2012]
Source tissue in Synechocystis sp.: cell suspension culture [Mironov 2012]; temperature-dependent expression of gene desB, maximal at 24°C in wild-type cells, and at 28-30°C in desA-/desD- cells [Mironov 2012]
Variants in Synechocystis sp.: the desB gene in Synechocystis sp. PCC 6803 is mutated by insertion of a kanamycin-resistance gene cartridge. The resultant mutant is unable to desaturate fatty acids at the omega3 position [Sakamoto 1994]
Subunits in Synechocystis sp.: x * 41900, SDS-PAGE [Sakamoto 1994]
Molecular weight in Synechocystis sp.: 41900 Da (x * 41900, SDS-PAGE) [Sakamoto 1994]
Cloning in Synechocystis sp.: the desA gene, which encodes the DELTA12 desaturase of Synechocystis sp. PCC 6803, and the desB gene are introduced into Synechococcus sp. PCC 7942. Whilst the parent cyanobacterium can only desaturate membrane lipids at the DELTA9 position of fatty acids, the resultant transformant is able to desaturate fatty acids of membrane lipids at the DELTA9, DELTA12 and omega3 positions [Sakamoto 1994]
Substrates and products in Arabidopsis thaliana: enzyme FAD8 acts preferentially on fatty acids esterified to the sn-1 position of glycerolipids. This might explain why FAD8 acts poorly on 16:2 substrates (always in the sn-2 position) or the higher selectivity for phosphatidylglycerol (which contains 18:2 only in sn-1) [Roman 2015]
Cofactors in Arabidopsis thaliana: Ferredoxin [Roman 2015]
Function in Arabidopsis thaliana: malfunction (leaf lipid analysis of the Arabidopsis omega-3 desaturase fad7 mutant line at growth temperature of 22°C, overview. Disruption of the AtFAD8 gene in fad8i results in trienoic fatty acid levels almost similar to those from wild-type Col-0. The fad7/fad8 double mutant also shows a considerable reduction in trienoic fatty acid, particularly in 16:3, which is undetectable) [Roman 2015]; physiological function (fatty acid and lipid analysis of several omega-3 desaturase mutants, including two insertion lines of two plastidial omega-3 desaturases AtFAD7 and AtFAD8, shows that FAD8 partially compensates the disruption of the AtFAD7 gene at 22°C, indicating that FAD8 is active at this growth temperature, contrasting to previous observations that circumscribe the FAD8 activity at low temperature. FAD8 has a higher selectivity for 18:2 acyl-lipid substrates and a higher preference for lipids other than galactolipids, particularly phosphatidylglycerol, at any of the temperatures studied. Differences in the mechanism controlling AtFAD7 and AtFAD8 gene expression at different temperatures. The function of both plastidial omega-3 desaturases is coordinated in a non-redundant manner) [Roman 2015]
Localisation in Arabidopsis thaliana: chloroplast envelope [Roman 2015]; membrane (enzymes FAD8 and FAD7 might be located in close vicinity in the envelope membrane) [Roman 2015]
Source tissue in Arabidopsis thaliana: leaf [Roman 2015]
Variants in Arabidopsis thaliana: construction of a insertional mutant fad8i (SALK_093590) inactivation mutant of FAD8, analysis of the fatty acid composition of the fad8i mutant shows compensatory responses at the trienoic fatty acid level as a result of inactivation of the FAD8 gene. Genomic analysis of fad8i plants show insertion of an inverted tandem T-DNA 133 bp downstream of the start codon, within exon 1 of the AtFAD8 gene, absence of AtFAD8 transcript in the mutant. Contruction of a fad7/fad8 double knockout mutant. Given the strong reduction (70%) in 18:3 content observed in the fad7/fad8 double mutant, in mutant fad7i after disruption of the AtFAD7 gene, FAD8 enzymatic activity is able to maintain, at least partially (43.7%), the amount of 18:3 and to a much lesser extent that of 16:3 (23.2%) at 22°C. Mutant genotypes and phenotypes, overview. Temperature-dependent expression levels. Disruption of the AtFAD8 gene in the insertion mutant does not result in significant changes in the transcript levels of FAD8. Overexpression of FAD8 increased 18:3 levels in phospholipids but not in galactolipids [Roman 2015]
Cloning in Arabidopsis thaliana: gene FAD8, generation of FAD8-YFP overexpressing lines, that show a specific increase in 18:3 fatty acids at 22°C [Roman 2015]
Natural substrates and products in Nostoc sp.: a 1-gamma-linolenoyl-2-acyl-[glycerolipid] + 2 reduced ferredoxin [iron-sulfur] cluster + O2 + 2 H+ -> a 1-stearidonoyl-2-acyl-[glycerolipid] + 2 oxidized ferredoxin [iron-sulfur] cluster + 2 H2O [Chintalapati 2007]; a 1-linoleoyl-2-acyl-[glycerolipid] + 2 reduced ferredoxin [iron-sulfur] cluster + O2 + 2 H+ -> a 1-alpha-linolenoyl-2-acyl-[glycerolipid] + 2 oxidized ferredoxin [iron-sulfur] cluster + 2 H2O [Chintalapati 2007]
Cofactors in Nostoc sp.: Ferredoxin [Chintalapati 2007]
Function in Nostoc sp.: metabolism (the conversion of the C18 fatty acid to C18:3(9,12,15) is catalyzed in a step wise manner by DesC, DesA, and DesB, respectively) [Chintalapati 2007]; antarctic psychrotolerant, Nostoc sp. SO-36, when grown at 25°C and then shifted to 10°C, shows an increase in the tri-unsaturated fatty acid [C18:3(9,12,15)] at the expense of mono- [C18:1(9)] and di-unsaturated [C18:2(9,12)] fatty acids [Chintalapati 2007]
Expression in Nostoc sp.: up-regulated (antarctic psychrotolerant, Nostoc sp. SO-36, when grown at 25°C and then shifted to 10°C, shows an increase in the tri-unsaturated fatty acid [C18:3(9,12,15)] at the expense of mono- [C18:1(9)] and di-unsaturated [C18:2(9,12)] fatty acids, but constitutive expression of desB gene when cultures grown at 25°C are shifted to 10°C) [Chintalapati 2007]
Localisation in Nostoc sp.: membrane (transmembrane domains at residues 43-65, 71-93, 200-222, and 231-253) [Chintalapati 2007]
Subunits in Nostoc sp.: x * 41800, about, sequence calculation [Chintalapati 2007]
Molecular weight in Nostoc sp.: 41800 Da (x * 41800, about, sequence calculation) [Chintalapati 2007]
Cloning in Nostoc sp.: gene desB, DNA and amino acid sequence determination and analysis, phylogenetic tree, genes desA, desB, and desC are in tandem and have an ORF of 822 bp, 1053 bp, and 1080 bp, respectively, and are separated by intergenic regions, the three genes do not form an operon, RT-PCR enzyme expression analysis [Chintalapati 2007]
Function in Synechococcus sp.: fatty acid compositions in the cells at different growth temperatures, overview [Sakamoto 1997a]
Expression in Synechococcus sp.: down-regulated (temperature-reguated enzyme expression, expression levels declines after shift from 22°C to 38°C, and increase with shift from 38°C down to 22°C) [Sakamoto 1997a]; no regulation of enzyme expression by light [Sakamoto 1997a]; up-regulated (temperature-reguated enzyme expression, expression levels declines after shift from 22°C to 38°C, and increase with shift from 38°C down to 22°C) [Sakamoto 1997a]; up-regulated (cold-induced accumulation of transcripts from the desB gene, suppressed by the addition of chloramphenicol) [Sakamoto 1997b]
Cloning in Synechococcus sp.: gene desB, DNA and amino acid sequence determination and analysis, sequence comparison, temperature-dependent expression, abundant expression at 22°C in cells, no expression at 38°C, steady-state levels overview. The half-life of desB mRNA is significantly longer in cells grown at 22°C than in cells grown at 38°C [Sakamoto 1997b]
Function in Dunaliella salina: evolution the comparative phylogenetic analysis of omega3-desaturase amino acid sequences from diverse organisms places the desaturase of Dunaliella salina between cyanobacteria and higher plants in the evolutionary range of desaturases, overview Dunaliella salina [Lyukevich 2003]
Expression in Dunaliella salina: an irradiation increase does not affect the level of specific mRNA additional information [Lyukevich 2003]; lowering the external temperature from 32 to 22°C produces a transient increase in the level of specific mRNA. Considerable accumulation of mRNA for omega3-desaturase is also observed when CO2 concentration in gas-air mixture is raised from 2 to 10% (up-regulated) [Lyukevich 2003]
Localisation in Dunaliella salina: endoplasmic reticulum the desaturase is probably located in the endoplasmic reticulum, rather than in the chloroplast since its expression is not affected by irradiation [Lyukevich 2003]
Cloning in Dunaliella salina: gene des3-1, DNA and amino acid sequence determination and analysis, phylogenetic analysis, quantitative PCR expression analysis [Lyukevich 2003]
Substrates and products in Arabidopsis thaliana Col-0: enzyme FAD8 acts preferentially on fatty acids esterified to the sn-1 position of glycerolipids. This might explain why FAD8 acts poorly on 16:2 substrates (always in the sn-2 position) or the higher selectivity for phosphatidylglycerol (which contains 18:2 only in sn-1) [Roman 2015]

Enzyme: EC 1.14.19.36: sn-1 acyl-lipid omega-3 desaturase (ferredoxin).
Synonyms: DELTA15 desaturase, DesB, DesB protein, FA omega3-desaturase, Omega 3 acyl-lipid desaturase, omega3 desaturase, omega3 fatty acid desaturase, omega3-FA-desaturase, terminal omega3-desaturase
MetaCyc pathways: alpha-linolenate biosynthesis II (cyanobacteria); stearidonate biosynthesis (cyanobacteria)
Protein in Synechocystis sp.: desB (Q55240) [Sakamoto 1994]; gene desB [Mironov 2012]
Names used in Synechocystis sp.: DesB [Sakamoto 1994]; DELTA15 desaturase [Mironov 2012]; omega3 desaturase [Mironov 2012]; omega3-FA-desaturase [Mironov 2012]; terminal omega3-desaturase [Mironov 2012]
Protein in Arabidopsis thaliana: FAD8 (P48622) [Roman 2015]
Names used in Arabidopsis thaliana: FAD8 [Roman 2015]; cf. EC 1.14.19.35 [Roman 2015]; plastidial FAD8 omega-3 desaturase [Roman 2015]; plastidial omega-3 desaturase [Roman 2015]
Protein in Nostoc sp.: desB (Q704F0) (gene desB) [Chintalapati 2007]
Names used in Nostoc sp.: DesB [Chintalapati 2007]; Omega 3 acyl-lipid desaturase [Chintalapati 2007]
Protein in Synechococcus sp.: O07872 (NIBB, gene desB) [Sakamoto 1997a]; O07872 (gene desB) [Sakamoto 1997b]
Names used in Synechococcus sp.: DELTA15 desaturase [Sakamoto 1997a, Sakamoto 1997b]; omega3 desaturase [Sakamoto 1997a, Sakamoto 1997b]; DesB protein [Sakamoto 1997b]
Protein in Dunaliella salina: des3-1 (Q9SWY4) (gene des3-1) [Lyukevich 2003]
Names used in Dunaliella salina: FA omega3-desaturase [Lyukevich 2003]; omega3 fatty acid desaturase [Lyukevich 2003]
Protein in Arabidopsis thaliana Col-0: FAD8 (P48622) [Roman 2015]

References:
[Sakamoto 1994] Sakamoto, T.; Los, D.A.; Higashi, S.; Wada, H.; Nishida, I.; Ohmori, M.; Murata, N. Cloning of omega 3 desaturase from cyanobacteria and its use in altering the degree of membrane-lipid unsaturation (1994), Plant Mol. Biol., 26, 249-263.
[Chintalapati 2007] Chintalapati, S.; Prakash, J.S.; Singh, A.K.; Ohtani, S.; Suzuki, I.; Murata, N.; Shivaji, S. Desaturase genes in a psychrotolerant Nostoc sp. are constitutively expressed at low temperature (2007), Biochem. Biophys. Res. Commun., 362, 81-87.
[Sakamoto 1997a] Sakamoto, T.; Higashi, S.; Wada, H.; Murata, N.; Bryant, D.A. Low-temperature-induced desaturation of fatty acids and expression of desaturase genes in the cyanobacterium Synechococcus sp. PCC 7002 (1997), FEMS Microbiol. Lett., 152, 313-320.
[Mironov 2012] Mironov, K.; Maksimov, E.; Maksimov, G.; Los, D. Feedback between fluidity of membranes and transcription of the desB gene for the DELTA3-desaturase in the cyanobacterium Synechocystis (2012), Mol. Biol., 46, 134-141.
[Sakamoto 1997b] Sakamoto, T.; Bryant, D. Temperature-regulated mRNA accumulation and stabilization for fatty acid desaturase genes in the cyanobacterium Synechococcus sp. strain PCC 7002 (1997), Mol. Microbiol., 23, 1281-1292.
[Lyukevich 2003] Lyukevich, A.; Mouradyan, E.; Los, D. Molecular cloning and stress-dependent expression of a gene encoding omega3-fatty acid desaturase in the microalga Dunaliella salina (2003), Russ. J. Plant Physiol., 50, 481-486.
[Roman 2015] Roman, A.; Hernandez, M.L.; Soria-Garcia, A.; Lopez-Gomollon, S.; Lagunas, B.; Picorel, R.; Martinez-Rivas, J.M.; Alfonso, M. Non-redundant contribution of the plastidial FAD8 omega-3 desaturase to glycerolipid unsaturation at different temperatures in Arabidopsis (2015), Mol. Plant, 8, 1599-1611 .